Olfr948 (MGI:MGI:3030782)
GO-CAM causal activity model. Organism: Mus musculus.

Annotated activities:
- Or8g30 acts causally upstream of or within sensory perception of smell [PMID 14611657]
- Or8g30 acts causally upstream of or within G protein-coupled receptor signaling pathway [PMID 14611657]
- Or8g30 has olfactory receptor activity [PMID 14611657]
Other statements:
- Or8g30 (located in membrane) [PMID 14611657]